Organism: Escherichia coli K-12 MG1655
Location: Cell inner membrane; Multi-pass membrane protein
General function: Involved in transporter activity

Gene Ontology
Component: cell part; membrane
Function: transporter activity
Process: establishment of localization; transmembrane transport; transport

References
PMID 8265357, PMID 9278503, PMID 15919996, PMID 16738553

Protein: Putative permease yjcD (yjcD, b4064, UniProt P0AF52)